# phoH

Organism: Escherichia coli K-12 MG1655
Source: RegulonDB 14.5
Location: 1084992-1086056, forward strand
Promoter sequences: the transcription start is the capital letter

Genes in order:
1. phoH (b1020): ATP-binding protein PhoH

Transcription units:
- phoH, from promoter phoHp1 (sigma70), start -127 from phoH, sequence gcacacagcttttttcatcactgtcatcactctgtcatctttccagtagaaactaatgtcActgaaatggtgttttatagt; activated by PhoB-phosphorylated; ends at a mapped terminator. Weak evidence, PMID 8444794, 23274360.
- phoH, from promoter phoHp2, start -54 from phoH, sequence tttatagttaaatataagtaaatatattgttgcaataaatgcgagatctgttgtacttatTaagtagcagcggaagttccc; ends at a mapped terminator. Weak evidence, PMID 8444794.
